Ltb4r2 (MGI:MGI:1888501)
GO-CAM causal activity model. Organism: Mus musculus.

Annotated activities:
- Ltb4r2 has leukotriene B4 receptor activity [PMID 15866883]
- Ltb4r2 acts causally upstream of or within signal transduction [PMID 15866883]
- Ltb4r2 acts causally upstream of or within keratinocyte migration [PMID 15866883]
Other statements:
- Ltb4r2 (located in membrane) [PMID 15866883]